Ortholog: adhesion G protein-coupled receptor L2
KEGG ortholog K04593
Symbol: ADGRL2, LPHN2

## Functional classification
* KEGG Orthology (KO) > Brite Hierarchies > Protein families: metabolism > Peptidases and inhibitors
* KEGG Orthology (KO) > Brite Hierarchies > Protein families: signaling and cellular processes > G protein-coupled receptors
* Peptidases and inhibitors > Mixed peptidases > Family P2
* G protein-coupled receptors > Adhesion receptor family > Latrophilin

## Genes in model organisms
* Homo sapiens (human): ADGRL2
* Mus musculus (house mouse): Adgrl2
* Drosophila melanogaster (fruit fly): Cirl
* Caenorhabditis elegans (nematode): lat-2, lat-1
* Rattus norvegicus (rat): Adgrl2
* Danio rerio (zebrafish): adgrl2b.1, adgrl2a

## Cross-references
* GO: 0016524
* TC: 9.A.14.6.5

## References
* Ichtchenko K et al. A novel ubiquitously expressed alpha-latrotoxin receptor is a member of the CIRL family of G-protein-coupled receptors. J Biol Chem 274:5491-8 (1999) doi:10.1074/jbc.274.9.5491
